4-aminobutanal:NAD+ 1-oxidoreductase
KEGG reaction R02549
Also called: 4-aminobutyraldehyde:NAD+ oxidoreductase

[Equation]
4-Aminobutyraldehyde + NAD+ + H2O <=> 4-Aminobutanoate + NADH + H+

[Compounds]
  H2O (C00001, H2O)
  NAD+ (C00003, C21H28N7O14P2)
  NADH (C00004, C21H29N7O14P2)
  H+ (C00080, H)
  4-Aminobutanoate (C00334, C4H9NO2)
  4-Aminobutyraldehyde (C00555, C4H9NO)

[Substrate-product pairs]
  NAD+ / NADH (RC00001)
  4-Aminobutanoate / 4-Aminobutyraldehyde (RC00080)

[Pathways]
  Arginine and proline metabolism (map00330)
  beta-Alanine metabolism (map00410)
  Metabolic pathways (map01100)

[Enzymes]
  aminobutyraldehyde dehydrogenase (EC 1.2.1.19)
  aldehyde dehydrogenase (NAD+) (EC 1.2.1.3)
  (EC 1.2.1.-)

[Orthologs]
  aldehyde dehydrogenase (NAD+) (ALDH, K00128): human ALDH2, ALDH1B1, ALDH3A2; budding yeast ALD5, HFD1, ALD3, ALD2, ALD4, ALD6; Arabidopsis ALDH2B7, ALDH3H1, ALDH2B4, ALDH22A1, ALDH3I1, ALDH3F1
  aminobutyraldehyde dehydrogenase (prr, K00137): E. coli patD
  aldehyde dehydrogenase family 9 member A1 (ALDH9A1, K00149): human ALDH9A1
  4-guanidinobutyraldehyde dehydrogenase / NAD-dependent aldehyde dehydrogenase (kauB, K12254)
  aldehyde dehydrogenase family 7 member A1 (ALDH7A1, K14085): human ALDH7A1; Arabidopsis ALDH7B4

[Cross-references]
  RHEA: 19108
